Hypochlorous Acid
Mus musculus, Comparative Toxicogenomics Database, MeSH D006997

Hypochlorous Acid results in decreased expression of mRNA:
- Abcd1, Abhd16a, Acads, Acbd4, Agrn, Akr7a5, Amotl1, Ankrd11, Ankrd13d, Ap1g2, Ap3s2, Apeh, Arhgap24, Arhgef1, Arl2, B3gat3, Bace1, Bckdk, Bhlhe40, Brd4, Brd8, Bri3, Brms1, Btbd2, Capn5, Ca12, Ccnd3, Cd47, Cdca7l, Cdk5rap3, Cdk6, Cds1, Cep43, Cerk, Chd3, Chd4, Chit1, Cln6, Clta, Coro1a, Ctdsp1, Ctnnbip1, Ctns, Ctsb, Dab2, Dennd1a, Dlst, Dnmt1, Dtnb, Dtx3, Eefsec, Ehmt2, Erdr1x, Eri3, Erp29, Exosc5, Fance, Fastk, Fbxw5, Fbxw7, Fgr, Foxred1, Galk1, Gnb2, Gpx1, Gpx4, Grn, Haghl, Haus4, Hdac10, Hdac5, Hdac6, Hexd, Hpcal1, Hps1, Ing2, Ints7, Itgb5, Jak3, Kif24, Eif2d, Limd2, Lmf1, Loxl3, Lrp1, Man1c1, Man2c1, Map4k1, Marchf2, Slc68a1, Miip, Mrpl4, Msrb1, Mta1, Mta3, Mtarc2, Mvd, Myh9, Myo1f, Myo9b, Ncaph2, Ndufs2, Ndufs7, Nelfe, Nell1, Nr1d1, Oas1c, Ovgp1, P3h3, Parvb, Pcgf2, Pex6, Pgrmc2, Phka2, Phkg2, Phpt1, Pkmyt1, Plcb3, Plxnb2, Pnkd, Pold1, Poll, Ppfia4, Ppox, Ppp2r1a, Ptges2, Ptov1, Ptp4a3, Pwwp2b, Rab22a, Rassf4, Rbck1, Reep6, Rgl1, Rgl2, Rnf157, Rnf26, Rpl35, Rps6kb2, Ruvbl2, Rwdd2a, Sbf1, Scand1, Sdc3, Selplg, Sema5a, Sergef, Setd6, Sh2b2, Sh3bp1 (PMID 19376150)
- Sigirr, Sipa1l1, Sla, Slc20a1, Slc25a1, Slc25a28, Slc25a39, Slc35b2, Slc35h1, Slc50a1, Smarcd2, Smyd1, Snrpa, Snx17, St14, St3gal3, Stimate, Stxbp2, Tbcd, Tbrg4, Tifa, Timm44, Tjp3, Topbp1, Trap1, Trim27, Trp53i11, Trpt1, Ttll3, Unc119, Unc93b1, Usp2, Vamp2, Vars2, Vps13d, Vps16, Wbp1, Wdr62, Zbtb47, Zdhhc14, Zfp316, Zfp414, Zfp652, Zfpm1, Zmym3 (PMID 19376150)

Hypochlorous Acid results in increased expression of mRNA:
- Abcc1, Adrm1, Afp, Akr1a1, Akr1b1, Akr1b8, Angel2, Ankib1, Api5, Appbp2, Arcn1, Arih1, Atxn3, Bclaf1, Blvrb, Rpf1, Bzw1, Cab39, Camk1d, Canx, Cdc42, Cdk7, Cds2, Cep76, Chordc1, Clec4d, Cul5, Cyp20a1, Ddit3, Ddx10, Ddx3x, Dhx33, Dnaja2, Dnmt3l, Dnttip2, Dr1, Dtwd2, Eif5, Eloa, Esco1, Esd, Fbxl3, Fktn, Fos, Ftl1, Gadd45a, Gadd45b, Gadd45g, Gclm, Gmfb, Gnai3, Gopc, Gpbp1, H2bc18, Hipk2, Hipk3, Hmga2, Hsp90aa1, Hspa13, Hspa1b, Ifng, Ikbkg, Il10, Il1b, Il6, Ints8, Jag1, Kbtbd8, Kif1b, Kif3c, Kif5b, Kpna1, Kpna4, Krr1, Lrrc8d, Man1a2, Map3k7, Mapk6, Me1, Mfap1a, Mob1a, Mtdh, Mtmr6, Mtpn, Muc16, Naa15, Nol11, Nrp1, Nup54, Otud4, Pacsin3, Pafah1b2, Pak1ip1, Papola, Pcdhgc3, Pik3c2a, Prdx1, Prkar2b, Procr, Psma7, Psmb3, Psmc1, Psmc2, Psmd1, Psmd11, Psmd5, Psmd7, Ptbp3, Ptges3, Ptgir, Ptpn12, Ptpn14, Rab10, Rab18, Rabep1, Rbm18, Rbx1, Rdx, Ric8a, Riok3, Rnaseh1, Rnf115, Rnf128, Rnf183, Rnf4, Rock1, Rsl1d1, Satb2, Sec63, Serinc1, Serpinb9, Serpine1, Slc23a2, Slc25a12, Slc39a6, Slc40a1, Slc7a11, Slk, Slmap, Smarca5, Smyd4, Snx6, Sqstm1, Srxn1, Ssb, Taok1, Tbc1d23, Tbcel, Tfrc, Tmed2 (PMID 19376150)
- Tmem128, Tmem33, Tnrc6a, Tpp2, Treml4, Ttc1, Txndc9, Txnrd1, Ube2d3, Ugcg, Uso1, Usp12, Usp15, Usp16, Vmp1, Vps35, Vps54, Ywhaz, Zc3h15, Zfp24, Zfp638, Zwint (PMID 19376150)
- Cat, Gclc, Gsr, Gss, Hmox1, Keap1, Nqo1 (PMID 17980396)
- Col1a1, Tgfb1 (PMID 39197814)

Hypochlorous Acid results in increased expression of protein:
- Fos, Hmox1, Sod1 (PMID 19376150)
- Col1a1, Fn1 (PMID 39197814)
- Nfe2l2 (PMID 17980396)

Hypochlorous Acid results in increased phosphorylation of protein:
- Mapk1, Mapk3, Smad3 (PMID 39197814)

Hypochlorous Acid affects the expression of mRNA:
- Gclc, Nqo1 (PMID 18648578)

Hypochlorous Acid results in increased expression of protein alternative form:
- Pde4b (PMID 39197814)

Interactions in context:
- CAT protein modified form inhibits the reaction [Hypochlorous Acid results in increased expression of GCLC mRNA] (PMID 17980396)
- CAT protein modified form inhibits the reaction [Hypochlorous Acid results in increased expression of NFE2L2 mRNA] (PMID 17980396)
- Roflumilast inhibits the reaction [Hypochlorous Acid results in increased expression of COL1A1 mRNA] (PMID 39197814)
- Roflumilast inhibits the reaction [Hypochlorous Acid results in increased expression of COL1A1 protein] (PMID 39197814)
- Roflumilast inhibits the reaction [Hypochlorous Acid results in increased expression of FN1 protein] (PMID 39197814)
- Acetylcysteine inhibits the reaction [Hypochlorous Acid results in increased expression of GCLC mRNA] (PMID 17980396)
- Buthionine Sulfoximine inhibits the reaction [Hypochlorous Acid results in increased expression of GCLC mRNA] (PMID 17980396)
- S-ethyl glutathione inhibits the reaction [Hypochlorous Acid results in increased expression of GCLC mRNA] (PMID 17980396)
- [Quercetin co-treated with Hypochlorous Acid] results in increased expression of HMOX1 protein (PMID 24017971)
- Roflumilast inhibits the reaction [Hypochlorous Acid results in increased phosphorylation of MAPK1 protein] (PMID 39197814)
- Roflumilast inhibits the reaction [Hypochlorous Acid results in increased phosphorylation of MAPK3 protein] (PMID 39197814)
- Acetylcysteine inhibits the reaction [Hypochlorous Acid results in increased expression of NFE2L2 mRNA] (PMID 17980396)
- Buthionine Sulfoximine inhibits the reaction [Hypochlorous Acid results in increased expression of NFE2L2 mRNA] (PMID 17980396)
- S-ethyl glutathione inhibits the reaction [Hypochlorous Acid results in increased expression of NFE2L2 mRNA] (PMID 17980396)
- Roflumilast inhibits the reaction [Hypochlorous Acid results in increased expression of PDE4B protein alternative form] (PMID 39197814)
- Roflumilast inhibits the reaction [Hypochlorous Acid results in increased phosphorylation of SMAD3 protein] (PMID 39197814)
- Roflumilast inhibits the reaction [Hypochlorous Acid results in increased expression of TGFB1 mRNA] (PMID 39197814)

Effects on cell and tissue processes:
- Hypochlorous Acid results in increased cell population proliferation, in Myofibroblasts (PMID 39197814)
- Roflumilast inhibits the reaction [Hypochlorous Acid results in increased cell population proliferation], in Myofibroblasts (PMID 39197814)
- [[Hypochlorous Acid results in increased metabolism of Dopamine] which results in increased abundance of Dopamine analog] which results in increased neuron death, in Substantia Nigra, Dopaminergic Neurons (PMID 27026709)
